Aldosterone on insulin sensitivity and secretion
Effects of aldosterone on insulin sensitivity and secretion. James M. Luther. Steroids. ;0:54-60. PMC4252580, F2

Cellular insulin and glucose delivery is dependent on insulin transport and diffusion from the intravascular compartment, through the interstitium (a) to the cell membrane where insulin binds to the insulin receptor (IR) and glucose enters the cell via GLUT4. Insulin signaling is mediated by multiple pathways including IRS1, PI3K, and PDK1 which activate Akt (b). Akt and other pathways, e.g. Rac1, increase GLUT4 trafficking to the cell surface in part via actin cytoskeleton rearrangement. Glucose is taken into the cell and is converted to energy via oxidative metabolism or stored as glycogen for use in the future (d). Aldosterone and MR activation can affect multiple steps in the pathway by activating SGK1 or Src/MAPK/JNK pathways.

Candidate Homo sapiens genes, from OCR of the figure and alias matching: ACTN4, IRS1, IGF1R, RAB14, PDK1, SRC, RAC1, SGK1
